Aerobic respiration and respiratory electron transport

Organism: Homo sapiens
Source: Reactome R-HSA-1428517; GO: metabolic process (GO:0008152)

Pyruvate metabolism and the citric acid (TCA) cycle together link the processes of energy metabolism in a human cell with one another and with key biosynthetic reactions. Pyruvate, derived from the reversible oxidation of lactate or transamination of alanine, can be converted to acetyl CoA. Other sources of acetyl CoA include breakdown of free fatty acids and ketone bodies in the fasting state. Acetyl CoA can enter the citric acid cycle, a major source of reducing equivalents. These reducing equivalents are re-oxidized back to NAD+ in the electron transport chain (ETC), coupling this process with the export of protons across the inner mitochondrial membrane. The chemiosmotic gradient created is used to drive ATP synthesis.
In addition to its role in energy generation, the citric acid cycle is a source of carbon skeletons for amino acid metabolism and other biosynthetic processes. One such process included here is the interconversion of 2-hydroxyglutarate, probably derived from porphyrin and amino acid metabolism, and 2-oxoglutarate (alpha-ketoglutarate), a citric acid cycle intermediate.

Part of: Metabolism
Contains the pathways:
- Mitochondrial Uncoupling
- Formation of ATP by chemiosmotic coupling
- Interconversion of 2-oxoglutarate and 2-hydroxyglutarate
- Pyruvate metabolism
- Respiratory electron transport
- Citric acid cycle (TCA cycle)

Members (sub-pathways included) (265): ACAD9, ACAT1, ACO2, ADHFE1, ARMC8, ATP5F1A, ATP5F1B, ATP5F1C, ATP5F1D, ATP5F1E, ATP5MC1, ATP5MC2, ATP5MC3, ATP5ME, ATP5MF, ATP5MG, ATP5MJ, ATP5MK, ATP5PB, ATP5PD, ATP5PF, ATP5PO, ATP6, ATP8, BCS1L, CMC1, COA1, COA3, COA5, COQ10A, COQ10B, COX1, COX11, COX14, COX15, COX16, COX17, COX18, COX19, COX2, COX20, COX3, COX4I1, COX4I2, COX5A, COX5B, COX6A1, COX6A2, COX6B1, COX6B2, COX6C, COX7A1, COX7A2, COX7A2L, COX7B, COX7C, COX8A, COX8C, COXFA4, CS, CSKMT, CYC1, CYCS, CYTB, D2HGDH, DLAT, DLD, DLST, DMAC1, DMAC2, DMAC2L, ECSIT, ETFA, ETFB, ETFDH, FAHD1, FH, FOXRED1, FXN, GID4, GID8, GLO1, GOT1, GOT2, GPT, GSTZ1, HAGH, HCCS, HIGD1A, HIGD1C, HIGD2A, HSCB, HSPA9, IDH2, IDH3A, IDH3B, IDH3G, ISCA1, ISCA2, ISCU, KGD4, L2HGDH, LDHA, LDHAL6A, LDHAL6B, LDHB, LDHC, LETM1, LYRM2, LYRM4, LYRM7, MAEA, MDH1, MDH2, ME1, ME2, ME3, MKLN1, MPC1, MPC1L, MPC2, MT-CO1, MT-CO2, MT-CYB, MT-ND4, ND1, ND2, ND3, ND4, ND5, ND6, NDUFA1, NDUFA10, NDUFA11, NDUFA12, NDUFA13, NDUFA2, NDUFA3, NDUFA5, NDUFA6, NDUFA7, NDUFA8, NDUFA9, NDUFAB1, NDUFAF1, NDUFAF2, NDUFAF3, NDUFAF4, NDUFAF5, NDUFAF6, NDUFAF7, NDUFAF8, NDUFB1, NDUFB10, NDUFB11, NDUFB2, NDUFB3, NDUFB4, NDUFB5, NDUFB6, NDUFB7, NDUFB8, NDUFB9, NDUFC1, NDUFC2, NDUFS1, NDUFS2, NDUFS3, NDUFS4, NDUFS5, NDUFS6, NDUFS7, NDUFS8, NDUFV1, NDUFV2, NDUFV3, NEK1, NFS1, NNT, NUBPL, OGDH, OXA1L, PC, PDHA1, PDHA2, PDHB, PDHX, PDK1, PDK2, PDK3, PDK4, PDP1, PDP2, PDPR, PET100, PET117, PGAM5, PKLR, PKM, PM20D1, PNKD, PYURF, RAB5IF, RANBP9, RMND5A, RMND5B, RPS27A, SCO1, SCO2, SDHA, SDHAF1, SDHAF2, SDHAF3, SDHAF4, SDHB, SDHC, SDHD, SFXN4, SIRT3, SIRT4, SLC25A11, SLC25A12, SLC25A13, SLC25A14, SLC25A18, SLC25A22, SLC25A27, SLC25A4, SMIM20, SUCLA2, SUCLG1, SUCLG2, SURF1, TACO1, TIMM21, TIMMDC1, TMEM126A, TMEM126B, TMEM177, TMEM186, TMEM223, TRAP1, TTC19, UBA52, UBB, UBC, UCP1, UCP2, UCP3, UQCC1, UQCC2, UQCC3, UQCC5, UQCC6, UQCR10, UQCR11, UQCRB, UQCRC1, UQCRC2, UQCRFS1, UQCRH, UQCRHL, UQCRQ, VDAC1, WDR26